MetaCyc pathway: L-glutamate degradation VIII (to propanoate)

12 reactions in ModelSEED biochemistry, ordered through shared intermediates.

1. rxn00195 | L-threo-3-Methylaspartate carboxy-aminomethylmutase | L-threo-3-Methylaspartate <=> L-Glutamate | EC 5.4.99.1; dG'0 -1.4 +/- 0.0 kcal/mol (openTECR)
2. rxn00234 | (2S)-2-hydroxy-2-methylbutanedioate pyruvate-lyase (acetate-forming) | S-Citramalate <=> Pyruvate + Acetate | EC 4.1.3.22; dG'0 0.9 +/- 0.9 kcal/mol (openTECR)
3. rxn00678 | (S)-2-Methyl-3-oxopropanoyl-CoA:pyruvate carboxyltransferase | Pyruvate + D-methylmalonyl-CoA <=> Oxaloacetate + Propionyl-CoA | EC 2.1.3.1; dG'0 0.4 +/- 0.0 kcal/mol (openTECR)
4. rxn09174 | RXN0-268.c | Succinate + Propionyl-CoA <=> Succinyl-CoA + Propionate | EC 2.8.3.-
5. rxn00602 | (R)-Methylmalonyl-CoA CoA-carbonylmutase | L-methylmalonyl-CoA <=> Succinyl-CoA | EC 5.4.99.2; dG'0 -1.8 +/- 0.1 kcal/mol (openTECR)
6. rxn00248 | (S)-malate:NAD+ oxidoreductase | NAD + L-Malate <=> NADH + Oxaloacetate + H+ | EC 1.1.1.299, 1.1.1.37; dG'0 5.6 +/- 1.1 kcal/mol (openTECR)
7. rxn00799 | (S)-malate hydro-lyase (fumarate-forming) | L-Malate <=> H2O + Fumarate | EC 4.2.1.2; dG'0 0.9 +/- 0.1 kcal/mol (openTECR)
8. rxn20745 | FRD | Fumarate + Menaquinols <=> Succinate + Menaquinones | EC 1.3.5.4
9. rxn02622 | (S)-2-Methylmalate hydro-lyase | S-Citramalate <=> H2O + Mesaconate | EC 4.2.1.34; dG'0 1.0 +/- 0.0 kcal/mol (openTECR)
10. rxn02625 | L-threo-3-Methylaspartate ammonia-lyase | L-threo-3-Methylaspartate <=> NH3 + Mesaconate | EC 4.3.1.2; dG'0 0.8 +/- 0.1 kcal/mol (openTECR)
11. rxn47473 | unnamed reaction | (nothing) => L-methylmalonyl-CoA
12. rxn01996 | Methylmalonyl-CoA epimerase | L-methylmalonyl-CoA <=> D-methylmalonyl-CoA | EC 5.1.99.1; dG'0 -0.0 +/- 0.0 kcal/mol (openTECR)

Classes: Fermentation to Propanoate; L-glutamate Degradation; Fermentation to Short-Chain Fatty Acids; ; Proteinogenic Amino Acid Degradation; Amino Acid Degradation; Generation of Precursor Metabolite and Energy; Degradation/Utilization/Assimilation

Contains: L-glutamate degradation VI (to pyruvate); pyruvate fermentation to propanoate I